Candidate Homo sapiens genes, from OCR of the figure and alias matching: EHF, INPP4B, EHD2, AKT2, AKT3, AKT1

Caption: Ese-3 promotes CC cell proliferation. EHD2 as a tumor suppressor gene that suppresses CC cell proliferation by inactivating AKT signaling pathway. Ese-3 facilitates CC progression through downregulating the expression of EHD2 and promoting the transcription of INPP4B to activate AKT signaling pathway.
Paper: Ese-3 contributes to colon cancer progression by downregulating EHD2 and transactivating INPP4B. Junqiang Li, et al. Am J Cancer Res. 2021;11(1):92-107. PMC7840712, F7
Pathway figure: Ese-3 promotes CC cell proliferation
